Reaction: NAD+ + H2O + 3-Deoxy-D-glucosone <-> NADH + 2-Dehydro-3-deoxy-D-gluconate (SABIO-RK)